HRQ1 (SGD:S000002699)
GO-CAM causal activity model. Organism: Saccharomyces cerevisiae S288C.

Annotated activities:
- HRQ1 has 3'-5' DNA helicase activity; part of interstrand cross-link repair [direct assay: PMID 42755368]
- HRQ1 has 3'-5' DNA helicase activity [direct assay: PMID 23026052]
- HRQ1 acts in nucleotide-excision repair [genetic interaction, physical interaction: PMID 24682993]
- HRQ1 acts in obsolete DNA duplex unwinding [direct assay: PMID 23026052]
- HRQ1 has zinc ion binding [automatically integrated combinatorial: PMID 30358795]
Other statements:
- HRQ1 (located in nucleus) [high throughput direct assay: PMID 14562095]